A human gene variant entry

Variations:
- mutations; OmimVar: 603290

Networks:
- Neuroactive ligand signaling (nt06544)

Diseases:
- Autism (H02111)

This variant is SHANK2 mutation.
KEGG variant 22941v1, Homo sapiens
Type: Loss of function
Gene: SHANK2  SH3 and multiple ankyrin repeat domains protein 2 isoform 1

References:
- Berkel S et al. Mutations in the SHANK2 synaptic scaffolding gene in autism spectrum disorder and mental retardation. Nat Genet 42:489-91 (2010) PMID:20473310
